Transcription factor: NKX2-1 (NK2 homeobox 1)
Organism: Homo sapiens
Source: CollecTRI
Content: signed transcription factor to target gene interactions collected from curated and text-mined resources

Activated targets (22):
- IRF2BPL (interferon regulatory factor 2 binding protein like): NTNU curated; PMID 22209758
- IL6 (interleukin 6): GEREDB; PMID 11820807
- SCGB1A1 (secretoglobin family 1A member 1): ExTRI, TFactS; PMID 12161423, 15576401, 20553735
- CALCA (calcitonin related polypeptide alpha): ExTRI, GEREDB; PMID 17412341
- NES (nestin): GEREDB; PMID 18033672
- SFTPA2 (surfactant protein A2): GEREDB; PMID 9468516
- TPO (thyroid peroxidase): ExTRI, Pavlidis2021, SIGNOR; PMID 15356023, 16507635, 21637535, 24380675, 27347897
- CCNB1 (cyclin B1): Pavlidis2021; PMID 22242187
- ABCA3 (ATP binding cassette subfamily A member 3): ExTRI, TFactS; PMID 17890326
- E2F3 (E2F transcription factor 3): Pavlidis2021; PMID 22242187
- SFTPD (surfactant protein D): ExTRI, GEREDB, GOA; PMID 10915785, 15173172
- PAX8 (paired box 8): Pavlidis2021; PMID 20470391
- PRDM13 (PR/SET domain 13): Pavlidis2021; PMID 25546159
- PTTG1 (PTTG1 regulator of sister chromatid separation, securin): Pavlidis2021; PMID 22209758
- FLT1 (fms related receptor tyrosine kinase 1): GEREDB; PMID 7997232
- CCL11 (C-C motif chemokine ligand 11): GEREDB; PMID 11820807
- WNT7B (Wnt family member 7B): Pavlidis2021; PMID 11914369
- TG (thyroglobulin): ExTRI, GEREDB, NTNU curated, Pavlidis2021; PMID 10499522, 10807057, 11149600, 11463576, 1448106, 15181011, 16179407, 16507635, 16627577, 1732732, 17980011, 21637535 and 1 more
- BMP4 (bone morphogenetic protein 4): ExTRI, GEREDB, Pavlidis2021; PMID 14960358
- SFTPB (surfactant protein B): DoRothEA-A, ExTRI, GEREDB, GOA, HTRI, NTNU curated, Pavlidis2021, SIGNOR, TRRUST; PMID 10710519, 11152647, 11274148, 12161428, 16183668, 16500948, 16507635, 16960125, 18003659, 19906647, 20418387, 8065304 and 4 more
- CCNB2 (cyclin B2): Pavlidis2021; PMID 22242187
- HHEX (hematopoietically expressed homeobox): GEREDB; PMID 12655000

Repressed targets (7):
- AGER (advanced glycosylation end-product specific receptor): ExTRI, GEREDB; PMID 18390831
- MET (MET proto-oncogene, receptor tyrosine kinase): Pavlidis2021; PMID 22242187
- MUC5B (mucin 5B, oligomeric mucus/gel-forming): NTNU curated; PMID 21126317
- NRP2 (neuropilin 2): GEREDB, Pavlidis2021; PMID 18786351, 18786357
- RET (ret proto-oncogene): ExTRI, GEREDB, TRRUST; PMID 15548547, 17640327, 18081917, 19853745, 21677782
- STK11 (serine/threonine kinase 11): ExTRI, TRRUST; PMID 23995788
- TGFB2 (transforming growth factor beta 2): GEREDB; PMID 19293183

Targets with no sign in the literature, counted as activated by default (35):
- ADCYAP1 (adenylate cyclase activating polypeptide 1): GEREDB; PMID 12122016, 17464199, 19285000
- APRT (adenine phosphoribosyltransferase): ExTRI; PMID 11814682
- BTK (Bruton tyrosine kinase): ExTRI; PMID 11682631, 9528987
- CEBPA (CCAAT enhancer binding protein alpha): GEREDB; PMID 16467360
- CHRNA2 (cholinergic receptor nicotinic alpha 2 subunit): ExTRI; PMID 16033766
- CHRNA7 (cholinergic receptor nicotinic alpha 7 subunit): ExTRI; PMID 16033766
- CIP2A (cellular inhibitor of PP2A): ExTRI; PMID 17412341
- DAXX (death domain associated protein): ExTRI; PMID 22209758
- EBP (EBP cholestenol delta-isomerase): ExTRI; PMID 11682631, 9528987
- GH1 (growth hormone 1): GEREDB; PMID 17706597
- GLB1 (galactosidase beta 1): ExTRI; PMID 18033672
- HGF (hepatocyte growth factor): ExTRI; PMID 15037320
- HLA-A (major histocompatibility complex, class I, A): GEREDB; PMID 10401666, 9653173
- HMGA2 (high mobility group AT-hook 2): ExTRI, NTNU curated; PMID 23625920
- IKBKB (inhibitor of nuclear factor kappa B kinase subunit beta): ExTRI; PMID 23784082
- INS-IGF2 (INS-IGF2 readthrough): ExTRI; PMID 22155656
- LHX6 (LIM homeobox 6): ExTRI; PMID 18339674
- LMO3 (LIM domain only 3): ExTRI, TRRUST; PMID 23322301
- MDK (midkine): GEREDB; PMID 12761850
- NKX2-1 (NK2 homeobox 1): ExTRI; PMID 11682631, 11944935, 16507635, 23259454, 9528987
- OCLN (occludin): ExTRI; PMID 22761434
- PRL (prolactin): GEREDB; PMID 17706597
- PSAP (prosaposin): ExTRI; PMID 9468516
- SCGB3A1 (secretoglobin family 3A member 1): ExTRI; PMID 18632661, 22797898
- SCGB3A2 (secretoglobin family 3A member 2): ExTRI; PMID 11682631, 15485815, 18632661, 22797898, 24514953
- SFTPA1 (surfactant protein A1): DoRothEA-A, HTRI, TRRUST; PMID 12040027
- SFTPC (surfactant protein C): ExTRI; PMID 11733512, 14645514, 15576401, 16613858, 16630564, 18239190, 20553735
- SLC5A5 (solute carrier family 5 member 5): ExTRI; PMID 9328356
- SOD2 (superoxide dismutase 2): ExTRI; PMID 23784082
- SP1 (Sp1 transcription factor): TRRUST; PMID 23995788
- SPARC (secreted protein acidic and cysteine rich): ExTRI; PMID 20211691
- TERT (telomerase reverse transcriptase): ExTRI; PMID 17671725
- TNF (tumor necrosis factor): ExTRI; PMID 10499522
- TSHR (thyroid stimulating hormone receptor): ExTRI; PMID 15929662, 7565801, 7828540, 8145764, 8813723
- TTF1 (transcription termination factor 1): ExTRI; PMID 11046146, 9588495
